Organism: Homo sapiens

Regulation collected from pathway and interaction resources:
- MAP3K1 (Mitogen-activated protein kinase kinase kinase 1) acts on [this gene product] [PhosphoPoint, SPIKE; PMID 14743216, 17145710]
- MAP3K14 (Mitogen-activated protein kinase kinase kinase 14) acts on [this gene product] [PhosphoPoint, SPIKE; PMID 14743216, 17145710]
- MAP3K3 (Mitogen-activated protein kinase kinase kinase 3) acts on [this gene product] [PhosphoPoint, SPIKE; PMID 14743216, 17145710]
- RIPK2 (Receptor-interacting serine/threonine-protein kinase 2) acts on [this gene product] [PhosphoPoint, SPIKE; PMID 14743216, 17145710]
- ATR (Serine/threonine-protein kinase ATR) acts on [this gene product] [SPIKE; PMID 17478428]
- FOXP3 (Forkhead box protein P3) regulates transcription of [this gene product] [HTRIdb; PMID 20554955]
- HSF1 (Heat shock factor protein 1) induces transcription of [this gene product] [ENCODE-proximal, JASPAR, KEGG, ReMap, SIGNOR, DoRothEA confidence B; PMID 12813038]
- HSF2 (Heat shock factor protein 2) induces transcription of [this gene product] [SIGNOR; PMID 12813038]
- SATB1 (DNA-binding protein SATB1) represses transcription of [this gene product] [SIGNOR; PMID 17343824]
- microRNAs without a cited paper, each targets the mRNA of [this gene product]: hsa-miR-1-3p [miR2Disease]

Intercellular roles and location: extracellular, intracellular, receptor

Target: HSPA6
Identifier: P17066
Protein name: Heat shock 70 kDa protein 6